Pathway: chlorophyll biosynthesis (light-independent)
Organism: Chlamydomonas pitschmannii

Class: Porphyrin-containing compound metabolism

Member: Light-independent protochlorophyllide reductase subunit B, gene chlB, UniProt P37824, EC 1.3.7.7
  chlorophyllide a + oxidized 2[4Fe-4S]-[ferredoxin] + 2 ADP + 2 phosphate = protochlorophyllide a + reduced 2[4Fe-4S]-[ferredoxin] + 2 ATP + 2 H2O [RHEA:28202]
  Cofactors: [4Fe-4S] cluster
  Location: Plastid, chloroplast
  Function: Component of the dark-operative protochlorophyllide reductase (DPOR) that uses Mg-ATP and reduced ferredoxin to reduce ring D of protochlorophyllide (Pchlide) to form chlorophyllide a (Chlide). This reaction is light-independent. The NB-protein (ChlN-ChlB) is the catalytic component of the complex (By similarity).
